2-oxo-5-chloro-4-pentenoate (cpd22883) in ModelSEED biochemistry

formula C5H4ClO3, charge -1, mass 150.0; SMILES O=C([O-])C(=O)/C=C\CCl; InChIKey SPEALOOYOUHCOT-UPHRSURJSA-M

Synonyms: (3Z)-5-chloro-2-oxopent-3-enoate

MetaCyc CPD-11169

Formed in:
- H+ + 2-oxopent-5-chloro-3-enoate => CO2 + 2-oxo-5-chloro-4-pentenoate (rxn20888)
Consumed in:
- H2O + 2-oxo-5-chloro-4-pentenoate <=> 5-chloro-4-hydroxy-2-oxopentanoate (rxn20891)